Glutathione
Thunnus maccoyii, Comparative Toxicogenomics Database, MeSH D005978

Interactions in context:
- GPX1 protein binds to and affects the metabolism of Glutathione (PMID 16540359)
